PCNX3
Organism: Homo sapiens
Identifier: Q9H6A9
Protein name: Pecanex-like protein 3

Regulation collected from pathway and interaction resources:
1. FOXP3 (Forkhead box protein P3) regulates transcription of PCNX3 [HTRIdb; PMID 20554955]

Intercellular roles and location: intracellular, transmembrane